Regulon: BgrT8 regulon
Organism: Bifidobacterium animalis subsp. lactis AD011
Source: RegPrecise 3
Regulator type: Transcription factor
Size: 2 genes in 1 operons
Method: comparative genomics reconstruction; positions are relative to the first gene's start codon
Biological process: Beta-glucosides utilization
Regulator family: TetR
Regulator locus tag: BLA_0894
Regulog: BgrT8 - Bifidobacteriaceae

Regulated operons:
Operon bgrT8-bglX3
  Site: AGGTGACGCGTTGCTCACTC at -154 (score 4.4)
  bgrT8 (BLA_0894): Predicted beta-glucoside specific transcriptional regulator, TetR family
  bglX3 (BLA_0893): Beta-glucosidase (EC 3.2.1.21)
